Reaction class: C1b-C2b:*-*:C5a+C6a-C2y+C6a; C5a-C2y:*-*:C1b+C2c+O5a-C2b+C2y+O7x; C6a-C7x:O6a+*-*+O7x:C2c+O6a-C2y+O6a; O5a-O7x:*-C7x:C5a-C2y
KEGG reaction class RC02467 (atom-type changes at the reaction centre, the different atoms and the matched atoms)

[Substrate-product pairs]
* 3-Chloro-2-methyldienelactone / 3-Chloro-2-methylmaleylacetate

[Reactions]
* 3-Chloro-2-methyldienelactone + H2O <=> 3-Chloro-2-methylmaleylacetate (R09220)

[Pathways]
* Toluene degradation (rn00623)
* Microbial metabolism in diverse environments (rn01120)

[Orthologs]
* carboxymethylenebutenolidase [EC:3.1.1.45] (K01061)
